purine metabolism in Escherichia coli O26:H11 str. 11368
Subsystem of iECO26_1355, a genome-scale metabolic model of Escherichia coli O26:H11 str. 11368. It holds 1 reaction and 1 gene.

1. Deoxyadenylate kinase, EC 2.7.4.11, 2.7.4.13, 2.7.4.3
   ATP + DAMP <-> ADP + DADP  (cytosol)
   Genes: adk [ECO26_0509]